OncomiRs miR-221 and miR-210 and their impact on cancer cells
Dissimilar Appearances Are Deceptive–Common microRNAs and Therapeutic Strategies in Liver Cancer and Melanoma. Lisa Linck-Paulus, et al. Cells. 2020 Jan;9(1):114. PMC7017070, F7

OncomiRs miR-221 and miR-210 and their impact on cancer cells. The miRNAs miR-221 and miR-210 are significantly upregulated during tumor development of melanoma and HCC (indicated by red arrows) which leads to interference with important cellular pathways. MiR-221 downregulates the transcription factors c-FOS [] and AP2α [] and is regulated itself by c-Jun and the NFκB pathway []. NFκB regulation also leads to suppression of the miR-221 downstream genes Bcl-2, VEGF and MMP-9 thus inhibiting apoptosis []. MiR-221-associated anti-apoptotic activity is further mediated by targeting caspase-3 []. Regulation of Bcl-2, VEGF and MMP-9 by miR-221 can also induce an invasive phenotype which is further mediated by miR-221 suppressing SCD5 and thereby promoting EMT []. Additional miR-221 targets are c-Kit, p27Kip1/CDKN1B and CDKN1A whose downregulation in cancer induces cell proliferation [,,]. MiR-210 can also influence EMT and migration via inhibition of TIMP2 [] and activation of VMP1 []. Downregulation of SMAD4 and STAT6 by miR-210 promotes angiogenesis []. Further important targets of miR-210 in tumor cells are HOX1A and PTPN1 interfering with the immune response []. MiR-210 expression is induced during hypoxia [,] through regulation by HIF1α [].

Text mining of the figure suggests these Homo sapiens genes: TIMP2, MMP9, SMAD4, VMP1, STAT6, SCD5, HOXA1, CDKN1A, PTPN1
Text mining of the figure suggests these Mus musculus genes: Timp2, Mmp9, Smad4, Vmp1, Stat6, Hoxa1, Cdkn1a, Ptpn1
